Pathway: L-arginine biosynthesis
Organism: Heliobacterium mobile (Heliobacillus mobilis)

Class: Amino-acid biosynthesis

Sub-pathway: L-arginine from L-ornithine and carbamoyl phosphate
Step 2 of 3: Argininosuccinate synthase, gene argG, UniProt Q8GDU2, EC 6.3.4.5
  L-citrulline + L-aspartate + ATP = 2-(N(omega)-L-arginino)succinate + AMP + diphosphate + H(+) [RHEA:10932]
  Location: Cytoplasm
  Evidence for the pathway: by sequence model
Step 3 of 3: Argininosuccinate lyase, UniProt Q8GDU5, EC 4.3.2.1
  2-(N(omega)-L-arginino)succinate = fumarate + L-arginine [RHEA:24020]
  Location: Cytoplasm
  Evidence for the pathway: by sequence model
